Drug: Tetryzoline (INN)
KEGG drug D08578
Also called: Tetrahydrozoline; Caltheon (TN)

Properties:
Formula: C13H16N2
Exact mass: 200.1313
Mol weight: 200.28

Efficacy:
Vasoconstrictor, alpha1-Adrenergic receptor agonist

Targets:
ADRA1

Pathways of the targets:
Neuroactive ligand-receptor interaction (hsa04080)
Vascular smooth muscle contraction (hsa04270)

Class:
Cardiovascular agent
DG01456  Adrenergic receptor agonist
DG01450  alpha-Adrenergic receptor agonist
DG01448  alpha1-Adrenergic receptor agonist

Classification:
Anatomical Therapeutic Chemical (ATC) classification > R RESPIRATORY SYSTEM > R01 NASAL PREPARATIONS > R01A DECONGESTANTS AND OTHER NASAL PREPARATIONS FOR TOPICAL USE > R01AA Sympathomimetics, plain > R01AA06 Tetryzoline
Anatomical Therapeutic Chemical (ATC) classification > R RESPIRATORY SYSTEM > R01 NASAL PREPARATIONS > R01A DECONGESTANTS AND OTHER NASAL PREPARATIONS FOR TOPICAL USE > R01AB Sympathomimetics, combinations excl. corticosteroids > R01AB03 Tetryzoline
Anatomical Therapeutic Chemical (ATC) classification > S SENSORY ORGANS > S01 OPHTHALMOLOGICALS > S01G DECONGESTANTS AND ANTIALLERGICS > S01GA Sympathomimetics used as decongestants > S01GA02 Tetryzoline
Risk category of Japanese OTC drugs > Second-class OTC drugs > Inorganic and organic chemicals > Tetryzoline
Drug groups > Cardiovascular agent > DG01456  Adrenergic receptor agonist > DG01450  alpha-Adrenergic receptor agonist > DG01448  alpha1-Adrenergic receptor agonist > DG01030  Tetryzoline
Target-based classification of drugs > G Protein-coupled receptors > Rhodopsin family > Adrenaline > ADRA1

Comment:
Imidazoline derivative
Same as: C07912
ATC code: R01AA06 R01AB03 S01GA02
Chemical structure group: DG01030

Cross-references:
CAS: 84-22-0
PubChem: 96025262
LigandBox: D08578
NIKKAJI: J4.437G
